Complex: Tryptase alpha/beta-1 complex
Organism: Homo sapiens
Complex Portal accession: CPX-3785
Also called: Tryptase alpha-1 complex; Tryptase alpha-I complex; Tryptase beta-I complex; Tryptase beta-1 complex
Assembly: Heterotetramer

A trypsin-like serine protease predominantly found in mast cells from which it is secreted as a complex with proteoglycans upon its coupled activation-degranulation response. Active only after proteolytic removal of the pro-domain and functions both, as tetramer and monomer. Both forms are activated allosterically: The teramer is activated by insertion of the n-terminus of each protomer into its neighbour’s “activation pocket” while the monomer requires acidic conditions and heparin binding. While heparin binding in the tetramer is not required for its activity it both stabilizes the tetramer and allosterically conditions its active site. Substrates are diverse and include VIP, PAR2, pro-stromelysin, pro-urokinase, fibrinogen, cathelicidin, and kininogen. The active cleft of the tetramer faces towards the centre of the pore thus restricting accessibility for large substrates while the heparin-activated monomer processes large substrates like fibrinogen. Substrate catalysis leads to activation or inhibition of downstream biological pathways depending on context. Tryptase is an important mediator of the allergic inflammatory responses in asthma. The deletion in isoform-2 prevents tetramer formation. Tryptase alpha-1 is an inactive allele of beta-1.

Properties: Flat tetramer that forms two distinct symmetry-related interfaces: The two large interfaces regulate the enzymatic activity while the two small interfaces provide the heparin binding sites. Buried surfaces: small: 500 A^2, large: 1100 A^2

Gene Ontology: proteolysis (GO:0006508); peptidase complex (GO:1905368); peptidase activity (GO:0008233)

Components:
1. TPSAB1 processed chain (Tryptase alpha/beta-1, UniProt Q15661-PRO_0000027480), 4 copies

Ligands: 1 heparin (CHEBI:28304) per protomer
Disease: Associated with allergic conditions and anaphylaxis when present in high concentration in mast cells.; Asthma [MONDO:0004979]: A bronchial disease that is characterized by chronic inflammation and narrowing of the airways, which is caused by a combination of environmental and genetic factors resulting in recurring periods of wheezing (a whistling sound while breathing), chest tightness, shortness of breath, mucus production and coughing. The symptoms appear due to a variety of triggers such as allergens, irritants, respiratory infections, weather changes, exercise, stress, reflux disease, medications, foods and emotional anxiety.
EC: 3.4.21.59
Reactome: R-HSA-1602485
PDB structures: 5wi6, 2f9o, 2zeb, 4mpw, 1lto, 2f9n, 2f9p, 4mpx, 4mpu, 5f03, 4mpv, 4mqa, 2zec, 4a6l
Evidence: physical interaction evidence used in manual assertion (ECO:0000353); intact:EBI-20764120
References: PMID 18854315, PMID 18039527, PMID 16414069, PMID 12162961, PMID 19748655, PMID 15567416